Ligand: compound 49c [PMID: 29074775]
Type: synthetic organic

Targets:
1. Plasmodium falciparum plasmepsin X (pIC50 9.2; plasmodium falciparum nf54; [3H]-hypoxanthine incorporation following 72 h incubation; PMID 23260352)
2. Plasmodium falciparum plasmepsin X (pIC50 6.3; plasmodium falciparum nf54; [3H]-hypoxanthine incorporation following 24 h incubation; PMID 23260352)